Left side:
- L-fucose [L-fucopyranose] (outside): CHEBI:2181; formula C6H12O5, charge 0; SMILES C[C@@H]1OC(O)[C@@H](O)[C@H](O)[C@@H]1O
- 2 x Na(+) [sodium(1+)] (outside): CHEBI:29101; formula Na, charge 1; SMILES [Na+]
Right side:
- L-fucose [L-fucopyranose] (inside): CHEBI:2181; formula C6H12O5, charge 0; SMILES C[C@@H]1OC(O)[C@@H](O)[C@H](O)[C@@H]1O
- 2 x Na(+) [sodium(1+)] (inside): CHEBI:29101; formula Na, charge 1; SMILES [Na+]
Reaction SMILES (left to right): C[C@@H]1OC(O)[C@@H](O)[C@H](O)[C@@H]1O.[Na+].[Na+]>>C[C@@H]1OC(O)[C@@H](O)[C@H](O)[C@@H]1O.[Na+].[Na+]
Status: approved, transport across a membrane, chemically balanced.

Literature: PMID:7537337

These participants make up RHEA:72995: L-fucose(out) + 2 Na(+)(out) = L-fucose(in) + 2 Na(+)(in)
